CAZyme families acting on beta-galactan
=======================================

Family to substrate map curated by dbCAN from CAZy.

CBM61: Modules of approx. 150 residues found appended to GH16, GH30, GH31, GH43, GH53 and GH66 catalytic domains. A beta-1,4-galactan binding function has been demonstrated for the CBM61 of Thermotoga maritima GH53 galactanase [PMID: 20826814].; acts on beta-1,4-galactan
CBM99: porphyran binding property of several modules associated with GH86 and other CBM modules in Saccharobesus litoralis; acts on porphyran
GH1: beta-galactosidase (EC 3.2.1.23); acts on beta-galactoside
GH1: 6-phospho-beta-galactosidase (EC 3.2.1.85); acts on 6-phospho-beta-galactoside
GH147: beta-galactosidase (EC 3.2.1.23); acts on galactan
GH159: beta-D-galactofuranosidase (EC 3.2.1.146); acts on beta-galactoside
GH165: beta-galactosidase (EC 3.2.1.23); acts on beta-galactoside
GH2: beta-galactosidase (EC 3.2.1.23); acts on beta-galactoside
GH43: beta-D-galactofuranosidase (EC 3.2.1.146); acts on beta-galactofuranoside
GH39: beta-galactosidase (EC 3.2.1.23); acts on beta-galactoside
GH35: beta-galactosidase (EC 3.2.1.23); acts on beta-galactoside
GH1: ceramide b-galactosidase (EC 3.2.1.46)
GH112: b-galactoside phosphorylase (EC 2.4.1.-)
GH16: galactan endo-b-1,4-galactosidase (EC 3.2.1.-)
GH16: b-galactosidase (EC 3.2.1.23)
GH2: galactan exo-b-1,3-galactosidase (EC 3.2.1.145)
GH3: b-galactosidase (EC 3.2.1.23)
GH30: galactan exo-b-1,4-galactobiosidase (EC 3.2.1.213)
GH35: galactan exo-b-1,4-galactosidase (EC 3.2.1.-)
GH5: b-galactosidase (EC 3.2.1.23)
GH54: b-galactosidase (EC 3.2.1.23)